Organism: Homo sapiens

Ligands in cell-cell communication lists:
1. IL15 (Interleukin-15): listed by CellChatDB (via LIANA), CellChatDB v2, ICELLNET (via LIANA), ICELLNET v2, LIANA consensus, OmniPath ligrecextra; IL2 signalling; secreted signaling; KEGG: hsa04060; Cytokine: type 1; PMID 8026467, 15546386

Receptor: IL15RA+IL2RB+IL2RG